RHEA:50320: 1-(9Z-octadecenoyl)-sn-glycero-3-phosphocholine + reduced [NADPH--hemoprotein reductase] + O2 = 1-[(9R,10S)-epoxy-octadecanoyl]-sn-glycero-3-phosphocholine + oxidized [NADPH--hemoprotein reductase] + H2O + H(+)

Participants:
- 1-(9Z-octadecenoyl)-sn-glycero-3-phosphocholine [1-O-oleoyl-sn-glycero-3-phosphocholine]: CHEBI:28610; formula C26H52NO7P, charge 0; SMILES CCCCCCCC/C=C\CCCCCCCC(=O)OC[C@@H](O)COP(=O)([O-])OCC[N+](C)(C)C
- reduced [NADPH--hemoprotein reductase]: GENERIC:11964; reactive part FMNH2 (CHEBI:57618)
- O2 [dioxygen]: CHEBI:15379; formula O2, charge 0; SMILES O=O
- 1-[(9R,10S)-epoxy-octadecanoyl]-sn-glycero-3-phosphocholine [1-O-[(9R,10S)-epoxystearoyl]-sn-glycero-3-phosphocholine]: CHEBI:132280; formula C26H52NO8P, charge 0; SMILES CCCCCCCC[C@@H]1O[C@@H]1CCCCCCCC(=O)OC[C@@H](O)COP(=O)([O-])OCC[N+](C)(C)C
- oxidized [NADPH--hemoprotein reductase]: GENERIC:11965; reactive part FMN (CHEBI:58210)
- H2O [water]: CHEBI:15377; formula H2O, charge 0; SMILES O
- H(+) [hydron]: CHEBI:15378; formula H, charge 1; SMILES [H+]
Reaction SMILES (left to right): CCCCCCCC/C=C\CCCCCCCC(=O)OC[C@@H](O)COP(=O)([O-])OCC[N+](C)(C)C.CC1=C(C)C=C2C(=C1)NC1=C(NC(=O)NC1=O)N2C[C@H](O)[C@H](O)[C@H](O)COP(=O)([O-])[O-].O=O>>CCCCCCCC[C@@H]1O[C@@H]1CCCCCCCC(=O)OC[C@@H](O)COP(=O)([O-])OCC[N+](C)(C)C.CC1=C(C)C=C2C(=C1)/N=C1/C(=O)[N-]C(=O)N=C1N2C[C@H](O)[C@H](O)[C@H](O)COP(=O)([O-])[O-].[H]O[H].[H+]
Status: approved, chemically balanced.

Enzymes curated in Swiss-Prot (2 proteins, 2 organisms):
- Homo sapiens (Human): CYP2W1, Cytochrome P450 2W1 (Q8TAV3; physiological direction left-to-right; experimental; PMID:22591743)
- Mus musculus (Mouse): Cyp2w1, Cytochrome P450 2W1 (E9Q816; physiological direction left-to-right; by similarity)

Literature: PMID:22591743
